RHEA:89187: N-acylneuraminate cytidylyltransferase

Enzyme classification: EC 2.7.7.43, N-acylneuraminate cytidylyltransferase
Equation: N-glycoloylneuraminate + CTP = CMP-N-glycoloyl-beta-neuraminate + diphosphate
Left side:
- N-glycoloylneuraminate: CHEBI:29025; formula C11H18NO10, charge -1; SMILES O=C(CO)N[C@H]1[C@H]([C@H](O)[C@H](O)CO)OC(O)(C(=O)[O-])C[C@@H]1O
- CTP [CTP(4−)]: CHEBI:37563; formula C9H12N3O14P3, charge -4; SMILES Nc1ccn([C@@H]2O[C@H](COP(=O)([O-])OP(=O)([O-])OP(=O)([O-])[O-])[C@@H](O)[C@H]2O)c(=O)n1
Right side:
- CMP-N-glycoloyl-beta-neuraminate [CMP-N-glycoloyl-β-neuraminate(2−)]: CHEBI:58376; formula C20H29N4O17P, charge -2; SMILES Nc1ccn([C@@H]2O[C@H](COP(=O)([O-])O[C@@]3(C(=O)[O-])C[C@H](O)[C@@H](NC(=O)CO)[C@H]([C@H](O)[C@H](O)CO)O3)[C@@H](O)[C@H]2O)c(=O)n1
- diphosphate [diphosphate(3−)]: CHEBI:33019; formula HO7P2, charge -3; SMILES O=P([O-])([O-])OP(=O)([O-])O
Status: approved, chemically balanced.
Cross-references: KEGG R04215
Specific form of: an N-acylneuraminate + CTP = a CMP-N-acyl-beta-neuraminate + diphosphate (RHEA:11344)

Literature: PMID:11602804, PMID:22351762
